bisdeacylplatyconin (cpd33225) in ModelSEED biochemistry

formula C33H40O21, charge 0, mass 772.666; SMILES C[C@@H]1O[C@@H](OC[C@H]2O[C@@H](Oc3cc4c(=O)[cH-]c(=[O+][C@@H]5O[C@H](CO)[C@@H](O)[C@H](O)[C@H]5O)cc-4oc3-c3cc(O)c(O)c(O)c3)[C@H](O)[C@@H](O)[C@@H]2O)[C@H](O)[C@H](O)[C@H]1O; InChIKey KPZHZCPBPCIZHS-GNQVHQKOSA-N

Synonyms: delphinidin 3-O-rutinoside-7-O-glucoside

MetaCyc CPD-16558

Formed in:
- delphinidin 3-rhamnoglucoside + 1-O-4-hydroxybenzoyl-beta-D-glucose <=> H+ + 4-Hydroxybenzoate + bisdeacylplatyconin (rxn44198)
Consumed in:
- 1-O-4-hydroxybenzoyl-beta-D-glucose + bisdeacylplatyconin <=> D-Glucose + H+ + delphinidin 3-O-rutinoside-7-O-(6-O-(p-hydroxybenzoyl)-glucoside) (rxn48182)